Relations of Homo sapiens CSF3 in Comparative Toxicogenomics Database, through Pathway Commons
This database curates links between chemicals and genes. Its gene-to-gene pairs are inferred by rule, often only because both genes are linked to the same chemical, so the cited papers may not show a direct effect.

CSF3 changes the state of A1CF [PMID 22940758, 26598702]; AAMP [PMID 22940758, 26598702]; ABHD12B [PMID 22940758, 26598702]; ABHD5 [PMID 22940758, 26598702]; ABL1 [PMID 22940758, 24129092, 33070465]; ACOX1 [PMID 22940758, 26598702]; ACSBG1 [PMID 22940758, 26598702]; ADAT3 [PMID 22940758, 26598702]; ADH1B [PMID 22940758, 26598702]; ADH5 [PMID 22940758, 26598702]; ADSL [PMID 22940758, 26598702]; AGO2 [PMID 22940758, 29662624]; AHCYL2 [PMID 22940758, 26598702]; AKR1A1 [PMID 22940758, 26598702]; AKR1C1 [PMID 22940758, 26598702]; AKR1C2 [PMID 22940758, 26598702]; AKR1C3 [PMID 22940758, 26598702]; AKR1C4 [PMID 22940758, 26598702]; AKR7A3 [PMID 22940758, 26598702]; AKT1 [PMID 18566239, 21655183, 22940758]; ALB [PMID 22940758, 25863441]; ALDH1A1 [PMID 22940758, 26598702]; ALDH1A3 [PMID 22940758, 26598702]; ALDH4A1 [PMID 22940758, 26598702]; ALDOC [PMID 22940758, 26598702].
CSF3 changes the state of ALKBH4 [PMID 22940758, 26598702]; AMD1 [PMID 22940758, 26598702]; ANKHD1 [PMID 22940758, 26598702]; ANKRD20A5P [PMID 22940758, 26598702]; ANKRD39 [PMID 22940758, 26598702]; ANKRD40 [PMID 22940758, 26598702]; ANKS1A [PMID 22940758, 26598702]; ANXA11 [PMID 22940758, 26598702]; ANXA2R [PMID 22940758, 26598702]; ANXA9 [PMID 22940758, 26598702]; AP2B1 [PMID 22940758, 26598702]; APOE [PMID 22940758, 26598702]; APP [PMID 9018096, 22906069]; APTX [PMID 22940758, 26598702]; AR [PMID 19131511, 22940758]; ARFGAP3 [PMID 22940758, 26598702]; ARL8B [PMID 22940758, 26598702]; ARPC3 [PMID 22940758, 26598702]; AS3MT [PMID 22940758, 35226250]; ASB11 [PMID 22940758, 26598702]; ASB9 [PMID 22940758, 26598702]; ASRGL1 [PMID 22940758, 26598702]; ATG12 [PMID 22940758, 28978663]; ATG5 [PMID 22940758, 28978663]; ATP6V1E1 [PMID 22940758, 26598702].
CSF3 changes the state of AURKC [PMID 22940758, 26598702]; BABAM1 [PMID 22940758, 26598702]; BAX [PMID 15131059, 15735709, 16020671, 17374990, 18412143, 22940758]; BCAR1 [PMID 22940758, 26598702]; BCCIP [PMID 22940758, 26598702]; BCHE [PMID 9018096, 31173753]; BCL2 [PMID 11739184, 15761769, 17374990, 18412143, 20403207, 22940758]; BCL2L11 [PMID 22940758, 24956101]; BCL2L12 [PMID 22940758, 26598702]; BCR [PMID 22940758, 24129092]; BDH2 [PMID 22940758, 26598702]; BECN1 [PMID 22940758, 33070465]; BID [PMID 10648417, 10721769, 12148893, 12684647, 12851490, 12975549 and 25 more]; BIRC7 [PMID 22940758, 26598702]; BUB1B [PMID 19781537, 22940758]; CA3 [PMID 22940758, 26598702]; CALB2 [PMID 22940758, 26598702]; CAPN1 [PMID 22940758, 25258189]; CARS1 [PMID 22940758, 26598702]; CASP1 [PMID 22940758]; CASP12 [PMID 19695276, 21145380, 22940758, 26110921, 27461142]; CASP3 [PMID 10477740, 11146441, 11304686, 11739184, 12148893, 12480548 and 80 more]; CASP4 [PMID 22922937, 22940758, 25258189, 26598702]; CASP7 [PMID 12480548, 19695276, 20408844, 22940758]; CASP8 [PMID 16434995, 17145888, 17673311, 18359480, 18491231, 18546268 and 6 more].
CSF3 changes the state of CASP9 [PMID 12480548, 15688020, 17374990, 18387645, 18491231, 19371599 and 20 more]; CBLN4 [PMID 22940758, 26598702]; CC2D2B [PMID 22940758, 26598702]; CCDC6 [PMID 22940758, 26598702]; CCDC92 [PMID 22940758, 26598702]; CCL18 [PMID 18424721, 22940758]; CCNE1 [PMID 10850458, 22940758]; CCT7 [PMID 22940758, 26598702]; CCT8 [PMID 22940758, 26598702]; CDC20 [PMID 19781537, 22940758]; CDK1 [PMID 10850458, 22940758]; CDK2 [PMID 12480548, 22940758]; CDK6 [PMID 10850458, 22940758]; CDKN1A [PMID 10850458, 12480548, 18210215, 18822310, 22940758]; CDNF [PMID 22940758, 26598702]; CEBPB [PMID 19690170, 22940758]; CELA1 [PMID 22940758, 26598702]; CENPP [PMID 22940758, 26598702]; CHORDC1 [PMID 22940758, 26598702]; CHRNA4 [PMID 9018096, 14645658]; CHRNA7 [PMID 9018096, 12626641, 19287501, 19498423]; CHRNB2 [PMID 9018096, 14645658]; CLIC3 [PMID 22940758, 26598702]; CNNM4 [PMID 22940758, 26598702]; CNOT9 [PMID 22940758, 26598702].
CSF3 changes the state of CORO6 [PMID 22940758, 26598702]; COX6B2 [PMID 22940758, 26598702]; CPNE1 [PMID 22940758, 26598702]; CPNE6 [PMID 22940758, 26598702]; CRABP1 [PMID 22940758, 26598702]; CRBN [PMID 22940758, 26598702]; CREBBP [PMID 18822310, 22940758]; CRIP1 [PMID 22940758, 26598702]; CRLF3 [PMID 22940758, 26598702]; CRYGN [PMID 22940758, 26598702]; CTBP1 [PMID 22940758, 26598702]; CTF1 [PMID 22940758, 26598702]; CTH [PMID 22940758, 26598702]; CTNNB1 [PMID 12181429, 22940758]; CTSL [PMID 22940758, 26598702]; CXCL8 [PMID 21777978, 22940758, 24140498, 29355690, 30748021]; CYCS [PMID 15665116, 18359480, 18412143, 22940758]; CYGB [PMID 22940758, 26598702]; CYP2D6 [PMID 22940758, 26598702]; CYP3A43 [PMID 22940758, 26598702]; CYTL1 [PMID 15761015, 22940758]; CZIB [PMID 22940758, 26598702]; DARS1 [PMID 22940758, 26598702]; DAXX [PMID 17081986, 19690170, 22940758]; DBNL [PMID 15637062, 22940758].
CSF3 changes the state of DCTD [PMID 22940758, 26598702]; DCUN1D3 [PMID 22940758, 26598702]; DDI2 [PMID 22940758, 26598702]; DDT [PMID 22940758, 26598702]; DDX1 [PMID 22940758, 26598702]; DFFA [PMID 22940758, 26598702]; DFFB [PMID 22940758, 26598702]; DHRS1 [PMID 22940758, 26598702]; DNAJA4 [PMID 22940758, 26598702]; DNAJB11 [PMID 22940758, 26598702]; DNAJC7 [PMID 22940758, 26598702]; DNMT1 [PMID 22558281, 22940758]; DNMT3L [PMID 22940758, 26598702]; DOK3 [PMID 22940758, 26598702]; DPH2 [PMID 22940758, 26598702]; DYNC2I2 [PMID 22940758, 26598702]; E2F1 [PMID 22940758, 34042274]; EEF1AKMT1 [PMID 22940758, 26598702]; EEF1B2 [PMID 22940758, 26598702]; EEF1D [PMID 22940758, 26598702]; EEF1E1 [PMID 22940758, 26598702]; EFCAB13 [PMID 22940758, 26598702]; EGFR [PMID 22940758, 30237564]; EIF2AK2 [PMID 22940758, 29486283]; EIF2S1 [PMID 22940758, 29486283].
CSF3 changes the state of EIF4B [PMID 22940758, 26598702]; EIF4G2 [PMID 18491231, 22940758]; ELAVL1 [PMID 21649584, 22940758]; EP300 [PMID 15031205, 22940758]; ESR1 [PMID 22558281, 22940758]; EXOC5 [PMID 22940758, 26598702]; EXOSC5 [PMID 22940758, 26598702]; EZH2 [PMID 22940758, 30612216]; FAM9C [PMID 22940758, 26598702]; FERD3L [PMID 22940758, 26598702]; FGL1 [PMID 22940758, 26598702]; FKBP5 [PMID 22940758, 26598702]; FLT3 [PMID 22940758, 32284743]; FNDC11 [PMID 22940758, 26598702]; FOS [PMID 18822310, 22940758]; FSCN1 [PMID 22940758, 26598702]; FST [PMID 22940758, 26598702]; FTH1 [PMID 22940758, 26598702]; G6PD [PMID 22940758, 26598702]; GALE [PMID 22940758, 26598702]; GALK1 [PMID 22940758, 26598702]; GALK2 [PMID 22940758, 26598702]; GAPDH [PMID 22940758, 26598702]; GART [PMID 22940758, 26598702]; GAS2 [PMID 22940758, 26598702].
CSF3 changes the state of GAS8-AS1 [PMID 22940758, 26598702]; GATA3 [PMID 19080345, 22940758]; GBP5 [PMID 22940758, 26598702]; GCK [PMID 22940758, 26598702]; GDI1 [PMID 22940758, 26598702]; GDI2 [PMID 22940758, 26598702]; GFUS [PMID 22940758, 26598702]; GGA1 [PMID 22940758, 26598702]; GGA3 [PMID 22940758, 26598702]; GKN1 [PMID 22940758, 26598702]; GLI3 [PMID 22940758, 27793025]; GLTP [PMID 22940758, 26598702]; GLUL [PMID 22940758, 26598702]; GMPS [PMID 22940758, 26598702]; GOLPH3 [PMID 22940758, 26598702]; GOPC [PMID 22940758, 26598702]; GPD1 [PMID 22940758, 26598702]; GPKOW [PMID 22940758, 26598702]; GPR119 [PMID 22940758, 26598702]; GSC [PMID 22940758, 26598702]; GSDMC [PMID 22940758, 26598702]; GSN [PMID 22940758, 26598702]; GSTM5 [PMID 22940758, 26598702]; GSTZ1 [PMID 22940758, 26598702]; HACL1 [PMID 22940758, 26598702].
CSF3 changes the state of HAGH [PMID 22940758, 26598702]; HARS1 [PMID 22940758, 26598702]; HARS2 [PMID 22940758, 26598702]; HDAC1 [PMID 18210215, 22940758]; HENMT1 [PMID 22940758, 26598702]; HK1 [PMID 22940758, 26598702]; HK2 [PMID 22940758, 26598702]; HMGB1 [PMID 22940758, 27807322]; HNMT [PMID 22940758, 26598702]; HSD3B2 [PMID 22940758, 26598702]; HYKK [PMID 22940758, 26598702]; IDNK [PMID 22940758, 26598702]; IGFBP2 [PMID 22940758, 26598702]; IGHA1 [PMID 22940758, 26598702]; IGHV1-69 [PMID 22940758, 26598702]; IGKC [PMID 22940758, 26598702]; IGKV1-5 [PMID 22940758, 26598702]; IGL [PMID 22940758, 26598702]; IGLV3-21 [PMID 22940758, 26598702]; IGLV3-25 [PMID 22940758, 26598702]; IL13 [PMID 19080345, 22940758]; IL18 [PMID 22940758, 35226250]; IL1B [PMID 9018096, 21078271, 22940758, 23253724, 26892147, 30116142 and 1 more]; IL1F10 [PMID 22940758, 26598702]; IL1RN [PMID 22940758, 26598702].
CSF3 changes the state of IL36A [PMID 22940758, 26598702]; IL3RA [PMID 22940758, 26598702]; IL6 [PMID 22940758, 24140498, 25196641, 30612216]; ILKAP [PMID 22940758, 26598702]; JOSD2 [PMID 22940758, 26598702]; JUN [PMID 18822310, 20074581, 22940758]; KCTD5 [PMID 22940758, 26598702]; KCTD9 [PMID 22940758, 26598702]; KHK [PMID 22940758, 26598702]; KIT [PMID 22940758, 27793025]; KLHL14 [PMID 22940758, 26598702]; KLHL32 [PMID 22940758, 26598702]; KLK3 [PMID 19131511, 22940758]; KPNA2 [PMID 19080345, 22940758]; KRTAP19-1 [PMID 22940758, 26598702]; LASP1 [PMID 22940758, 26598702]; LGALSL [PMID 22940758, 26598702]; LIMD1 [PMID 22940758, 26598702]; LITAF [PMID 22940758, 26598702]; LPAR4 [PMID 22940758, 26598702]; LRRK1 [PMID 22940758, 26598702]; LSM12 [PMID 22940758, 26598702]; LYPLA2 [PMID 22940758, 26598702]; MAP1LC3B [PMID 22940758, 30677399]; MAP2K2 [PMID 22940758, 26598702].
CSF3 changes the state of MAPK1 [PMID 35798096]; MAPK11 [PMID 22940758, 26598702]; MAPK3 [PMID 35798096]; MAPK8IP1 [PMID 18566239, 22940758]; MAT2B [PMID 22940758, 26598702]; MCL1 [PMID 22940758, 24956101]; MCM2 [PMID 22940758, 26598702]; MCM7 [PMID 22940758, 26598702]; MDFI [PMID 22940758, 26598702]; MDH1 [PMID 22940758, 26598702]; MED1 [PMID 22940758, 26598702]; MESD [PMID 22940758, 26598702]; METAP1 [PMID 22940758, 26598702]; METTL1 [PMID 22940758, 26598702]; METTL14 [PMID 22940758, 35226250]; MICU3 [PMID 22940758, 26598702]; MIF [PMID 22940758, 26598702]; MKNK1 [PMID 22940758, 29042487]; MMP1 [PMID 21078271, 22940758, 23253724]; MMP2 [PMID 15962302, 18294404, 21078271, 21969006, 22940758, 23253724 and 3 more]; MMP9 [PMID 15962302, 21078271, 22940758, 23253724]; MRPL37 [PMID 22940758, 26598702]; MSH2 [PMID 22940758, 26598702]; MSI1 [PMID 22940758, 29486283]; MT1G [PMID 22940758, 26598702].
CSF3 changes the state of MT1H [PMID 22940758, 26598702]; MT1JP [PMID 22940758, 26598702]; MT1X [PMID 22940758, 26598702]; MT2A [PMID 22940758, 26598702]; MT3 [PMID 22940758, 26598702]; MTAP [PMID 22940758, 26598702]; MTF2 [PMID 22940758, 26598702]; MTFR1L [PMID 22940758, 26598702]; MYBPH [PMID 22940758, 26598702]; MYC [PMID 15761015, 19408305, 22940758]; NABP1 [PMID 22940758, 26598702]; NANP [PMID 22940758, 26598702]; NANS [PMID 22940758, 26598702]; NAPB [PMID 22940758, 26598702]; NAPG [PMID 22940758, 26598702]; NBPF4 [PMID 22940758, 26598702]; NCOA2 [PMID 19131511, 22940758]; NDOR1 [PMID 22940758, 26598702]; NFKB1 [PMID 15314284, 22940758]; NLRP3 [PMID 22940758, 35226250]; NPHP4 [PMID 22940758, 26598702]; NPLOC4 [PMID 22940758, 26598702]; NR3C1 [PMID 17081986, 22940758]; NSDHL [PMID 22940758, 26598702]; NTAQ1 [PMID 22940758, 26598702].
CSF3 changes the state of NUBP1 [PMID 22940758, 26598702]; NUDT10 [PMID 22940758, 26598702]; NUDT12 [PMID 22940758, 26598702]; NUDT4 [PMID 22940758, 26598702]; ODC1 [PMID 22940758, 26598702]; OLIG2 [PMID 22940758, 26598702]; OPTN [PMID 22940758, 26598702]; OVOL2 [PMID 22940758, 26598702]; PABPC4 [PMID 22940758, 26598702]; PACSIN2 [PMID 22940758, 26598702]; PAK2 [PMID 22940758, 26598702]; PARP1 [PMID 10382944, 10477740, 10648417, 10850458, 11146441, 11739184 and 50 more]; PCBP1 [PMID 22940758, 26598702]; PCBP2 [PMID 22940758, 26598702]; PCDH17 [PMID 22940758, 26598702]; PCSK7 [PMID 22940758, 26598702]; PDCD2 [PMID 22940758, 26598702]; PFN2 [PMID 22940758, 26598702]; PFN4 [PMID 22940758, 26598702]; PGD [PMID 22940758, 26598702]; PGK1 [PMID 22940758, 26598702]; PGM1 [PMID 22940758, 26598702]; PGM3 [PMID 22940758, 26598702]; PHB1 [PMID 22940758, 26598702]; PHGDH [PMID 22940758, 26598702].
CSF3 changes the state of PHOSPHO2 [PMID 22940758, 26598702]; PHYHIPL [PMID 22940758, 26598702]; PIGH [PMID 22940758, 26598702]; PIN1 [PMID 22940758, 30093655]; PIP4P1 [PMID 22940758, 26598702]; PKNOX2 [PMID 22940758, 26598702]; PLA2G6 [PMID 22940758, 26598702]; PLA2R1 [PMID 22940758, 26598702]; PLAU [PMID 15962302, 22940758]; PLCD1 [PMID 22940758, 26598702]; PLEKHM2 [PMID 22940758, 26598702]; PML [PMID 9834237, 15748426, 17081986, 20378816, 20609355, 20943951 and 5 more]; POLD1 [PMID 22940758, 26598702]; PPIL3 [PMID 22940758, 26598702]; PPM1A [PMID 22940758, 26598702]; PPP2CA [PMID 21655183, 22940758]; PRCC [PMID 22940758, 26598702]; PRDX3 [PMID 19408305, 22940758]; PRKCD [PMID 17495969, 19662097, 22940758]; PRMT5 [PMID 22940758, 26598702]; PRNP [PMID 22940758, 26598702]; PRPS2 [PMID 22940758, 26598702]; PSMB6 [PMID 22940758, 26598702]; PSMC3 [PMID 22940758, 26598702]; PSMD3 [PMID 22940758, 26598702].
CSF3 changes the state of PSMD7 [PMID 22940758, 26598702]; PTK2 [PMID 9018096, 9734658, 10428472, 10673743, 10721769, 11027660 and 100 more]; RAB17 [PMID 22940758, 26598702]; RAB2B [PMID 22940758, 26598702]; RABL3 [PMID 22940758, 26598702]; RAD23A [PMID 22940758, 26598702]; RAP1GDS1 [PMID 22940758, 26598702]; RARA [PMID 22940758, 26110921]; RB1 [PMID 22940758, 34042274]; RBM12 [PMID 22940758, 26598702]; RBP1 [PMID 22940758, 26598702]; RBP2 [PMID 22940758, 26598702]; RELA [PMID 15314284, 22940758, 30612216]; RIPK1 [PMID 15314284, 22940758]; RMI2 [PMID 22940758, 26598702]; RNF144A [PMID 22940758, 26598702]; RNF4 [PMID 20943951, 22940758, 23028697]; RNH1 [PMID 22940758, 26598702]; RNPEP [PMID 22940758, 26598702]; ROMO1 [PMID 22940758, 26598702]; RP2 [PMID 22940758, 26598702]; RPF2 [PMID 22940758, 26598702]; RPS6KB2 [PMID 22940758, 26598702]; RPSA [PMID 22940758, 26598702]; RRM1 [PMID 22940758, 26598702].
CSF3 changes the state of RUVBL1 [PMID 22940758, 26598702]; RUVBL2 [PMID 22940758, 26598702]; SAT2 [PMID 22940758, 26598702]; SBSN [PMID 22940758, 26598702]; SCARB2 [PMID 22940758, 26598702]; SCIN [PMID 22940758, 26598702]; SCLY [PMID 22940758, 26598702]; SENP1 [PMID 22940758, 26598702]; SEPTIN2 [PMID 22940758, 26598702]; SESN2 [PMID 22940758, 29662624]; SGTB [PMID 22940758, 26598702]; SH3D19 [PMID 22940758, 26598702]; SH3GL2 [PMID 22940758, 26598702]; SIRT5 [PMID 22940758, 26598702]; SLC45A4 [PMID 22940758, 26598702]; SMPDL3A [PMID 22940758, 26598702]; SMR3A [PMID 22940758, 26598702]; SNX12 [PMID 22940758, 26598702]; SP1 [PMID 15761015, 22940758]; SPACA9 [PMID 22940758, 26598702]; SPDYC [PMID 22940758, 26598702]; SPEG [PMID 22940758, 26598702]; SPINT1 [PMID 22940758, 26598702]; SPR [PMID 22940758, 26598702]; SPRR2G [PMID 22940758, 26598702].
CSF3 changes the state of SPRR3 [PMID 22940758, 26598702]; SPRYD7 [PMID 22940758, 26598702]; SQSTM1 [PMID 22940758, 30237564, 32284743]; SRI [PMID 22940758, 26598702]; STAT3 [PMID 7521688, 8977235, 9226159, 9864153, 17879956, 24220695]; STAT4 [PMID 22940758, 26598702]; STIP1 [PMID 22940758, 26598702]; STOML2 [PMID 22940758, 26598702]; STUB1 [PMID 22940758, 26598702]; SUMO1 [PMID 9834237, 20943951, 22940758, 26060329]; SUMO2 [PMID 20943951, 22940758, 26060329]; SYNJ2BP [PMID 22940758, 26598702]; TAGLN [PMID 22940758, 26598702]; TENT5C [PMID 22940758, 26598702]; TERF2IP [PMID 22940758, 26598702]; TERT [PMID 15761015, 22940758]; TES [PMID 22940758, 26598702]; TGIF1 [PMID 18210215, 20074581, 21649584, 22940758]; THOC3 [PMID 22940758, 26598702]; THOP1 [PMID 22940758, 26598702]; TIGAR [PMID 22940758, 26598702]; TKT [PMID 22940758, 26598702]; TLE5 [PMID 22940758, 26598702]; TMEM128 [PMID 22940758, 26598702]; TMEM130 [PMID 22940758, 26598702].
CSF3 changes the state of TNF [PMID 9018096, 21078271, 22940758, 24140498, 30116142]; TNNT2 [PMID 22940758, 26598702]; TOMM34 [PMID 22940758, 26598702]; TOX4 [PMID 22940758, 26598702]; TP53 [PMID 15031205, 22940758, 34042274]; TP53AIP1 [PMID 15031205, 22940758]; TP73 [PMID 15031205, 22940758]; TPI1 [PMID 22940758, 26598702]; TPM3P9 [PMID 22940758, 26598702]; TPMT [PMID 22940758, 26598702]; TPO [PMID 22940758, 26598702]; TRIM10 [PMID 22940758, 26598702]; TRIM27 [PMID 22940758, 26598702]; TRUB1 [PMID 22940758, 26598702]; TSC22D3 [PMID 17081986, 22940758]; TSPAN31 [PMID 22940758, 26598702]; TTC1 [PMID 22940758, 26598702]; TYMP [PMID 22940758, 26598702]; TYW3 [PMID 22940758, 26598702]; UBA5 [PMID 22940758, 26598702]; UBE2D2 [PMID 22940758, 26598702]; UBE2I [PMID 20378816, 22940758]; UBE2Z [PMID 22940758, 26598702]; VCF2 [PMID 22940758, 26598702]; VDAC1 [PMID 17374990, 20937774, 22940758].
CSF3 changes the state of VEGFA [PMID 22940758, 36229210]; VPS37B [PMID 22940758, 26598702]; WIPF1 [PMID 22940758, 26598702]; XBP1 [PMID 22922937, 22940758]; XPO1 [PMID 22940758, 33070465]; YKT6 [PMID 22940758, 26598702]; YPEL5 [PMID 22940758, 26598702]; YWHAH [PMID 22940758, 30572915]; YWHAQ [PMID 22940758, 33070465]; ZHX3 [PMID 22940758, 26598702]; ZNF213 [PMID 22940758, 26598702]; ZNF428 [PMID 22940758, 26598702]; ZNF576 [PMID 22940758, 26598702]; ZNF641 [PMID 22940758, 26598702]; ZNF81 [PMID 22940758, 26598702]; ZPR1 [PMID 22940758, 26598702]; ZSCAN2 [PMID 22940758, 26598702].
CSF3 controls expression of BAX [PMID 16160616]; BIK [PMID 16160616]; BIRC3; CCL2 [PMID 35798096]; CD33 [PMID 12627849]; CEACAM6 [PMID 27737899]; CEACAM8 [PMID 27737899]; CEBPE [PMID 27737899]; CXCL1 [PMID 35798096]; CXCL8 [PMID 35798096]; IL1B [PMID 35798096]; IL6 [PMID 35798096]; ITGAL [PMID 18055984]; ITGAM [PMID 18055984, 27737899]; ITGB2 [PMID 18055984, 27737899]; MME [PMID 12627849]; RARB [PMID 27737899]; TNF [PMID 35798096]; TP53 [PMID 16160616].
CSF3 controls production of Inositol [PMID 9018096]; choline [PMID 9018096]; creatine [PMID 9018096].
CSF3 has its expression controlled by IL1B; MIR6515 [PMID 35798096]; TGFB1 [PMID 30165855]; TNF [PMID 30096344].
CSF3 has its state changed by ABCC2 [PMID 20026096, 29681089]; AGTR1 [PMID 20026096, 26599707]; APP [PMID 20026096, 33971107]; BICD1 [PMID 20026096, 31846791]; CAT [PMID 20026096, 30477822]; CDH13 [PMID 20026096, 30476760]; CYP1A1 [PMID 20026096, 29627601, 29681089]; CYP1A2 [PMID 20026096, 29681089]; CYP2B6 [PMID 20026096, 29681089]; CYP2C19 [PMID 20026096, 29681089]; CYP2D6 [PMID 20026096, 29681089]; FLOT1 [PMID 19073995, 22300531, 22669515]; FLOT2 [PMID 19073995, 22300531, 22669515]; GEMIN4 [PMID 20026096]; GRB14 [PMID 20026096, 27281273]; GSTP1 [PMID 20026096, 22228263, 24117884, 30477822]; IL1F10 [PMID 20026096, 31846791]; IL1RN [PMID 20026096, 31846791]; IL6 [PMID 20026096, 25133672, 26911440]; KCNQ1 [PMID 20026096, 27281273]; MIR149 [PMID 20026096, 34331613]; NAT2 [PMID 20026096, 29681089]; PRKAA2 [PMID 20026096, 29753072]; PSEN1 [PMID 20026096, 33971107]; PTPRD [PMID 20026096, 27281273].
CSF3 has its state changed by SLCO1B1 [PMID 20026096, 29681089]; SLCO1B3 [PMID 20026096, 29681089]; SOD2 [PMID 20026096, 30477822]; TAB2 [PMID 20026096]; TRPV1 [PMID 20026096, 26599707]; UBE2E2 [PMID 20026096, 27281273]; VPS26A [PMID 20026096, 27281273]; XPC [PMID 20026096, 26655675].
CSF3 is affected by 17beta-estradiol [PMID 16298037, 17404688, 22574217, 30165855]; 2,3,7,8-tetrachlorodibenzodioxine [PMID 12167310, 14678569, 19933214, 22749964, 28351761, 33387578]; 3',5'-cyclic AMP [PMID 7540958]; 3,3',4,4',5-pentachlorobiphenyl [PMID 28351761, 35618242]; 7-ketocholesterol [PMID 24895526]; BKM120 [PMID 36139627]; Copper [PMID 30911355]; N(alpha)-methyl-L-tryptophan [PMID 22595364, 31054353]; Resveratrol [PMID 24707119, 24895526]; S-(1,2-dichlorovinyl)-L-cysteine [PMID 35811015]; Zinc deficiency [PMID 16979875]; aldehyde [PMID 25014914]; all-trans-retinoic acid [PMID 17118196]; aripiprazole [PMID 31476115]; asbestos [PMID 22398240]; azathioprine [PMID 19192274]; benzo[a]pyrene [PMID 27901495, 28351761]; bis(2-chloroethyl) sulfide [PMID 17894541, 29935281]; boric acid [PMID 27206737]; butanal [PMID 26079696]; cannabidiol [PMID 31250491, 33244087, 36519830]; cannabinoid [PMID 31250491]; chelator [PMID 30911355]; crocidolite asbestos [PMID 23937860, 24160326, 25757056]; crotonaldehyde [PMID 20471460].
CSF3 is affected by deoxynivalenol [PMID 27757495]; dexamethasone [PMID 16144937, 34464682]; diallyl trisulfide [PMID 34995734]; dinitrogen [PMID 30711708]; doxorubicin [PMID 29803840]; endosulfan [PMID 26722802]; erlotinib hydrochloride [PMID 27738319]; ethanol [PMID 26733986]; formaldehyde [PMID 20655997]; fulvestrant [PMID 16298037]; gemcitabine [PMID 20531411]; hesperetin [PMID 24707119]; hydrogen peroxide [PMID 32949572]; lipopolysaccharide [PMID 9122163, 18437699, 18710323, 19133137, 20423518, 22687549 and 7 more]; malathion [PMID 37047231]; nickel dichloride [PMID 17312168, 18437699, 23090859]; o-anisidine [PMID 28089782]; ozone [PMID 31476115]; paracetamol [PMID 22230336]; pentanal [PMID 26079696]; pentane-2,3-dione [PMID 30710127]; phloretin [PMID 24707119]; phorbol 13-acetate 12-myristate [PMID 9122163, 16979875]; pomalidomide [PMID 15292067]; progesterone [PMID 17404688].
CSF3 is affected by propanal [PMID 26079696]; raloxifene hydrochloride [PMID 16298037]; silibinin [PMID 24707119]; silicon dioxide [PMID 19073995, 22300531, 23806026, 25895662]; silver molecular entity [PMID 30096344, 30711708]; sodium arsenite [PMID 24516582]; sodium tungstate [PMID 26164860]; sotorasib [PMID 36139627]; tamibarotene [PMID 27737899]; tamoxifen [PMID 16298037]; thalidomide [PMID 17557286]; theophylline [PMID 7540958]; titanium dioxide [PMID 19695317, 30711708]; trametinib [PMID 36139627]; troglitazone [PMID 28934090].